GLI1: innate immunity interactions
Curated in InnateDB. Organism: Homo sapiens.

- ABCG2 interacts with GLI1 (physical association; ABCG2 dna). chromatin immunoprecipitation assay, epithelial cell, embryonic kidney cell line, PMID 21625222
- BCL2 interacts with GLI1 (physical association; BCL2 dna). unspecified method, PMID 15520176; unspecified method, PMID 14555646; chromatin immunoprecipitation assay, cholangiocarcinoma cell line, PMID 21483830
- GLI1 interacts with MUC5AC (physical association; MUC5AC dna). chromatin immunoprecipitation assay, epithelial cell, colorectal adenocarcinoma cell line, PMID 25166306
- GLI1 interacts with Ncoa3 (physical association). two hybrid, PMID 14611647
- GLI3 interacts with GLI1 (physical association). unspecified method, PMID 2118997; chromatin immunoprecipitation assay, cholangiocarcinoma cell line, PMID 21483830
- Pias1 interacts with GLI1 (physical association). two hybrid, PMID 14611647